Pathway figure: Life cycle of SARS-CoV-2 and the mode of action of potential therapeutic molecules
Paper: COVID-19 Therapeutic Options Under Investigation. Malak Kaddoura, et al. Front Pharmacol. 2020;11:1196. PMC7424051, F1

Caption: The life cycle of SARS-CoV-2 and the mode of action of potential therapeutic molecules. SARS-CoV-2 enters target cells through an endosomal pathway. The S protein of the virus binds to cellular receptor ACE2. Following the entry of the virus into the host cell, the viral RNA is unveiled in the cytoplasm. ORF1a and ORF1ab are translated to produce pp1a and pp1ab polyproteins, which are cleaved by the proteases that are encoded by ORF1a to yield non-structural proteins that form the RNA replicase-transcriptase complex. The polymerase produces a series of subgenomic mRNAs by discontinuous transcription and finally translated into relevant viral proteins. Viral nucleocapsids are assembled from genomic RNA and N protein in the cytoplasm, followed by budding into the lumen of the ERGIC. Virions are then released from the infected cell through exocytosis. ACE2, angiotensin-converting enzyme 2; ER, endoplasmic reticulum; ERGIC, ER-Golgi intermediate compartment. Drugs with potential anti-SARS-CoV-2 activity are depicted on the corresponding stage of the virus life cycle which they are thought to interfere with.
